Possible Homo sapiens genes, matched automatically to the figure's text: TSC2, TSC1, MTOR, WNT2
Possible Mus musculus genes, matched automatically to the figure's text: Tsc2, Tsc1, Mtor, Wnt2

Caption: ERR interception of the cell cycle and ERRα/PGC-1 influence on cancer signaling pathways. (A) Prominent ERR effects on cell cycle involve accelerated G2 to M (mitosis) progression. ERRs dislodge the resting stage (G0) by stimulating the action of positive factors, culminating in continued cell-divisions. (B) The ERRα/PGC-1 axis (complex) is a prominent suppressor of multiple tumor signaling pathways. PGC-1α and β are the vital ERRα co-activators and simultaneously function as converging centres for multiple signaling pathways relevant to cancer pathogenesis. Topical research attempts have inferred enhanced PGC-1β expression via cMYC induction, simultaneously triggered via HER2 activation and insulin like growth factor receptor signaling pathways. Likewise, the switching on of the mTOR/YY-1 pathway secondary to phosphoinositide 3-kinase functional state induces the PGC-1α expression. Other than cMYC induction and mTOR/YY-1 pathway activation, hypoxia and nutritive stress also function as potential sources of PGC-1α, while saturated fatty acids and cytokines promote PGC-1β expression under physiological conditions. The resultant ERRα/PGC-1α/1β complex, thereafter, activates the expression of genes corresponding to the TCA cycle, oxidative phosphorylation and numerous other metabolic processes. ERRα has also been revealed to be implicated in interacting with β-cat/TCF complex and HIF-1, exerting a reciprocal modulation on mutual transcriptional activities. Such signaling responses concurrently affect metastasis and angiogenesis. ERRα activity is also affected by the suppressed phosphorylation in the HER2 signaling pathway. ERR, estrogen related receptor; IGF-1, insulin growth factor 1; IGF-1R, insulin growth factor-1 receptor; IL, interleukin; VEGF, vascular endothelial growth factor; HIF-1, hypoxia inducible factor-1; p, phosphorylated; PGC-1, peroxisome proliferator-activated receptor-γ co-activator-1; TSC 1/2, tuberous sclerosis 1/2; HER-2, human epidermal growth factor receptor 2; YY1, Ying Yang 1.
Paper: The emerging role of estrogen related receptorα in complications of non-small cell lung cancers. Tapan K. Mukherjee, et al. Oncol Lett. 2021 Apr;21(4):258. PMC7882887, F4
Pathway figure: Emerging role of estrogen related receptorA in complications of non-small cell lung cancers
